Relations of Homo sapiens HOMER3 in Comparative Toxicogenomics Database, through Pathway Commons
This database curates links between chemicals and genes. Its gene-to-gene pairs are inferred by rule, often only because both genes are linked to the same chemical, so the cited papers may not show a direct effect.

HOMER3 controls expression of BCL2 [PMID 23725168].
HOMER3 has its expression controlled by FGF2 [PMID 37664457]; TGFB1 [PMID 30165855].
HOMER3 is affected by 17beta-estradiol [PMID 20660070, 30165855]; 2,3,7,8-tetrachlorodibenzodioxine [PMID 29704546]; 2-palmitoylglycerol [PMID 37199045]; Arsenic [PMID 25304211]; FR900359 [PMID 37730182]; Lithium [PMID 19949822]; N(alpha)-methyl-L-tryptophan [PMID 31054353]; N-Nitrosopyrrolidine [PMID 32234424]; O-methyleugenol [PMID 32234424]; actinomycin D [PMID 21527772]; aflatoxin B1 [PMID 19770486, 22100608]; benzo[a]pyrene [PMID 19770486, 27901495, 32234424, 32417428]; caffeine [PMID 35688186]; cyclosporin A [PMID 27989131]; doxorubicin [PMID 29803840]; glycidyl methacrylate [PMID 36641056]; lead(0) [PMID 19921347]; methyl methanesulfonate [PMID 21527772]; niclosamide [PMID 36318118]; ozone [PMID 35430440]; paracetamol [PMID 17585979, 29067470]; progesterone [PMID 20660070]; silicon dioxide [PMID 23806026, 25895662]; temozolomide [PMID 31758290]; valproic acid [PMID 15901671, 17292431, 25979313, 28001369, 29154799].